Compound: Cryptophorine
KEGG compound C10139

## Properties
- Formula: C17H27NO
- Exact mass: 261.2093
- Mol weight: 261.40

## Classification
- Phytochemical compounds > Alkaloids > Alkaloids derived from lysine > Piperidine alkaloids

## Cross-references
- CAS: 56022-14-1
- PubChem: 12325
- ChEBI: 3931
- KNApSAcK: C00002032
- NIKKAJI: J244.442I
